# RMDN3 (regulator of microtubule dynamics 3)

Organism: Homo sapiens
Source: PhosphoSitePlus regulatory sites

Modified sites with a known effect (1):
- Y176 phosphorylation: DAESEGGyTTANAES | function: molecular association, regulation; intracellular localization | process: cell growth, induced; signaling pathway regulation | protein binding: CSK (induced); PKACA (induced); RAF1 (disrupted); PTP1B (disrupted); 14-3-3 beta (disrupted); RAF1 (induced); 14-3-3 beta (induced); DGKA (disrupted) | note: MAPK pathway; inhibits MAPK signaling pathway | PMID 21513978; 22544307; 24501773; 31075141

Protein type: Apoptosis; Membrane protein, integral; Mitochondrial
UniProt: Q96TC7
